cypermethrin
Cyprinus carpio, Comparative Toxicogenomics Database, MeSH C017160

Cypermethrin results in increased activity of protein:
- CAT (PMID 11911634)
